Source: MetaCyc pathway diagram

Processes:
1. NADPH + trp + O2 => N2-hydroxy-L-tryptophan + NADP+ + H2O
   catalysed by: L-tryptophan N-monooxygenase
2. H+ + NADPH + N2-hydroxy-L-tryptophan + O2 => H2O + N2,N2-dihydroxy-L-tryptophan + NADP+
3. H+ + N2,N2-dihydroxy-L-tryptophan => CO2 + (E)-(indol-3-yl)acetaldehyde oxime + H2O
4. (E)-(indol-3-yl)acetaldehyde oxime => H2O + (indole-3-yl)acetonitrile
   catalysed by: CYP71A13; indole-3-acetaldoxime dehydratase (needs or is activated by L-ascorbate, L-dehydro-ascorbate, PLP) (inhibited by N-ethylmaleimide, 2-mercaptoethanol, (Z)-phenylacetaldehyde oxime, p-hydroxymercuribenzoate, cys)
5. (indole-3-yl)acetonitrile + glutathione + A => A(H2) + (glutathion-S-yl)(1H-indol-3-yl)acetonitrile
   catalysed by: AT1G02930.1
6. H2O + (glutathion-S-yl)(1H-indol-3-yl)acetonitrile => (L-cysteinylglycin-S-yl)(1H-indol-3-yl)acetonitrile + glu
   catalysed by: AT4G30530; AT4G30550
7. H2O + (L-cysteinylglycin-S-yl)(1H-indol-3-yl)acetonitrile => 2-(cystein-S-yl)-2-(1H-indol-3-yl)-acetonitrile + gly
8. 2-(cystein-S-yl)-2-(1H-indol-3-yl)-acetonitrile + O2 + a reduced [NADPH-hemoprotein reductase] => an oxidized [NADPH-hemoprotein reductase] + (R)-dihydrocamalexate + 2 H2O + H+ + hydrogen cyanide
   catalysed by: CYP71B15
9. a reduced [NADPH-hemoprotein reductase] + O2 + (R)-dihydrocamalexate + H+ => an oxidized [NADPH-hemoprotein reductase] + CO2 + 2 H2O + camalexin
   catalysed by: CYP71B15

Pathway name: camalexin biosynthesis

Identifier: CAMALEXIN-SYN
